# MIF (macrophage migration inhibitory factor)

Organism: Homo sapiens
Source: PhosphoSitePlus regulatory sites

Modified sites with a known effect (4):
- K78 acetylation: AQNRSYSkLLCGLLA | domain MIF | function: intracellular localization | process: apoptosis, inhibited | protein binding: AIF1 (disrupted) | note: impaired MIF interaction with AIF and nuclear translocation, protect neuronal death, reduces ischemia-induced brain injury | PMID 35585040
- S91 phosphorylation: LAERLRIsPDRVYIN | domain MIF | function: molecular association, regulation; intracellular localization | process: transcription, altered | protein binding: 14-3-3 zeta (induced) | note: phosphorylation regulates cilia biogenesis | PMID 38052787
- S112 O-GlcNAc: ANVGWNNsTFA____ | domain MIF | function: molecular association, regulation | process: carcinogenesis, inhibited; cell growth, inhibited; cell motility, inhibited | protein binding: EGFR (induced) | note: binds to EGFR and blocks EGF binding to EGFR | PMID 26280537
- T113 O-GlcNAc: NVGWNNStFA_____ | domain MIF | function: molecular association, regulation | process: carcinogenesis, inhibited; cell growth, inhibited; cell motility, inhibited | protein binding: EGFR (induced) | note: binds to EGFR and blocks EGF binding to EGFR | PMID 26280537

Protein type: Amino Acid Metabolism - phenylalanine; Amino Acid Metabolism - tyrosine; Apoptosis; Cell development/differentiation; Cytokine; EC 5.3.2.1; EC 5.3.3.12; Isomerase
UniProt: P14174
